SLC2A5 (solute carrier family 2 (facilitated glucose/fructose transporter), member 5)
Signalling relations curated in SPIKE. Organism: Homo sapiens.

- Upstream: MYC inhibits (-) SLC2A5 by transcription regulation. MYC putative target genes [Zeller 2006, PMID 17093053]
- Upstream: CREB1 activates (+) SLC2A5 by transcription regulation. CREB1 TF target genes [Sherman 2010, PMID 20864035]